A drug

Properties:
  Source: Mentha arvensis
  Component: l-Menthol, (-)-Menthyl acetate, l-Menthone, 1,8-cineole, beta-caryophyllene, Isomenthone, Germacrene-D, Piperitone, Pulegone, alpha-Pinene, d-Limonene

Efficacy:
  Pharmaceutic aid (flavor)

Name of this drug: Mentha water (JP18)
KEGG drug D04410
Also called: Mentha water (TN)

Classification:
  Therapeutic category of drugs in Japan > 7  Agents not mainly for therapeutic purpose > 71  Dispensing medicines > 714  Flavorings, deodorants, coloring agents > 7149  Others
  Crude drugs > Dicot plants: asterids > Lamiaceae (mint family)
  Drugs listed in the Japanese Pharmacopoeia > Crude drugs

Comment:
  Lamiaceae (mint family) Mentha arvensis aerial part
  Major component: l-Menthol
  Therapeutic category: 7149
  Product: D04410<JP>

Cross-references:
  PubChem: 17398097
  » Japanese version   » Back
